CYP1A2: pathway-derived functional interactions
Reactome functional interaction network. Organism: Homo sapiens.

- CYP1A2 is acted on by [expression control] NFIC, USF1, USF2.